# MKX (mohawk homeobox)

Organism: Homo sapiens
Source: CollecTRI2
Regulator class: DNA-binding transcription factor
Content: signed links from curated resources and from text mining of abstracts (ExTRI2); counts in brackets are statements of an increase or a decrease

Activated targets (13):
- AKT1 (AKT serine/threonine kinase 1): ExTRI2; PMID 27528469
- COL1A1 (collagen type I alpha 1 chain): ExTRI2 (3 up, 0 down); PMID 25312837, 27993989, 27370800, 36371298
- COL1A2 (collagen type I alpha 2 chain): ExTRI2; PMID 27993989
- FMOD (fibromodulin): ExTRI2; PMID 26884464, 20696843
- RUNX2 (RUNX family transcription factor 2): ExTRI2, SIGNOR (2 up, 0 down); PMID 33115953
- SCX (scleraxis bHLH transcription factor): ExTRI2, SIGNOR (4 up, 0 down); PMID 33115953, 25332192, 36371298
- SOX5 (SRY-box transcription factor 5): ExTRI2, SIGNOR (2 up, 0 down); PMID 33115953, 27370800
- TGFB1 (transforming growth factor beta 1): CytReg; PMID 25332192
- TGFB2 (transforming growth factor beta 2): ExTRI2, CytReg (3 up, 0 down); PMID 25332192
- TNFSF11 (TNF superfamily member 11): ExTRI2; PMID 33988755
- TNMD (tenomodulin): ExTRI2 (3 up, 0 down); PMID 25312837, 20696843, 36371298
- TNXB (tenascin XB): ExTRI2; PMID 25312837
- UCP1 (uncoupling protein 1): ExTRI2; PMID 36834493

Repressed targets (3):
- MYOD1 (myogenic differentiation 1): ExTRI2, NTNU Curated (0 up, 7 down); PMID 24814716, 36411329
- SOX6 (SRY-box transcription factor 6): ExTRI2, GOA (1 up, 1 down); PMID 22923612, 27370800
- SOX9 (SRY-box transcription factor 9): ExTRI2 (1 up, 1 down); PMID 23686683, 37780832, 27370800

Targets with no sign in the literature, given a positive sign by the database's default rules (1):
- COL3A1 (collagen type III alpha 1 chain): ExTRI2; PMID 27370800
